Model of the death pathways taken by young and old human fibroblasts in response to various genotoxic stresses
Change of the Death Pathway in Senescent Human Fibroblasts in Response to DNA Damage Is Caused by an  Inability To Stabilize p53. Andrei Seluanov, et al. Mol Cell Biol. 2001 Mar;21(5):1552-1564. PMC86701, F8

Possible Homo sapiens genes, matched automatically to the figure's text: TP53
